Ligand: galanin(2-29) (rat/mouse)
Type: peptide

Targets:
1. GAL1 receptor [GALR1] (agonist, full agonist; pIC50 8.0; human; PMID 9168941)
2. GAL1 receptor [Galr1] (agonist, full agonist; pIC50 8.1; rat; PMID 9168941, 9108306)
3. GAL1 receptor [Galr1] (agonist, full agonist; pKi 7.1-8.0; mouse; PMID 9271210, 9832122)
4. GAL1 receptor [Galr1] (agonist, full agonist; pKi 6.0-7.1; rat; PMID 9281594, 9405385, 9742938)
5. GAL2 receptor [Galr2] (agonist, full agonist; pKi 7.2-8.7; rat; PMID 9281594, 9405385, 9742938, 9832122)
6. GAL2 receptor [Galr2] (agonist, full agonist; pIC50 8.5; rat; PMID 9108306)
7. GAL2 receptor [Galr2] (agonist, full agonist; pKi 8.2; mouse; PMID 9832122)
8. GAL2 receptor [GALR2] (agonist, full agonist, selective; pKi 9.0; human; PMID 9480833)
9. GAL3 receptor [Galr3] (agonist; pKi 7.9; rat; PMID 9405385, 9742938)